The position of the angiotensin A/alamandine/MrgD signaling pathway within the renin-angiotensin system
Angiotensin A/Alamandine/MrgD Axis: Another Clue to Understanding Cardiovascular Pathophysiology. Jaroslav Hrenak, et al. Int J Mol Sci. 2016 Jul;17(7):1098. PMC4964474, F1

The position of the angiotensin A/alamandine/MrgD signaling pathway within the renin-angiotensin system. The “deleterious” molecules are marked in red/orange, the “protective” ones are marked in blue/purple. ACE2—angiotensin-converting enzyme type 2; AT1, AT2, AT3—angiotensin receptor type 1, 2 and 3, respectively, APA—aminopeptidase A; APM—aminopeptidase M; MLDAD—mononuclear leukocyte-derived aspartate decarboxylase.

Possible Homo sapiens genes, matched automatically to the figure's text: MRGPRD, AGTR2, ACE2, SLC33A1
